# trans-dodec-2-enoyl-CoA(4-)
Type: small molecule
Organism: Homo sapiens
Identifier: CHEBI:57330

Curated causal relations that act on it:
1. ACADL (Long-chain specific acyl-CoA dehydrogenase, mitochondrial) up-regulates the quantity of trans-dodec-2-enoyl-CoA(4-) (small molecule) by chemical modification.
  Evidence (PMID 18227065; Homo sapiens): Very-long-chain acyl-CoA dehydrogenase (VLCAD) is a member of the family of acyl-CoA dehydrogenases (ACADs). Very-long-chain acyl-CoA dehydrogenase (VLCAD)3 is one of five acyl-CoA dehydrogenases (ACADs) that catalyze the initial, rate-limiting step of mitochondrial fatty acid β-oxidation, with distinct but overlapping fatty acyl chain-length specificities.When myristoyl-CoA was added, the yellow enzyme solution turned colorless, indicating that the enzyme flavin was reduced by the substrate.
2. lauroyl-CoA(4-) (small molecule) up-regulates the quantity of trans-dodec-2-enoyl-CoA(4-) (small molecule) as its precursor.
  Evidence (PMID 18227065; Homo sapiens): Very-long-chain acyl-CoA dehydrogenase (VLCAD) is a member of the family of acyl-CoA dehydrogenases (ACADs). Very-long-chain acyl-CoA dehydrogenase (VLCAD)3 is one of five acyl-CoA dehydrogenases (ACADs) that catalyze the initial, rate-limiting step of mitochondrial fatty acid β-oxidation, with distinct but overlapping fatty acyl chain-length specificities.When myristoyl-CoA was added, the yellow enzyme solution turned colorless, indicating that the enzyme flavin was reduced by the substrate.
3. ECHS1 (Enoyl-CoA hydratase, mitochondrial) down-regulates the quantity of trans-dodec-2-enoyl-CoA(4-) (small molecule) by chemical modification.
  Evidence (PMID 40804397; Homo sapiens): The ECHS1 (short-chain enoyl-CoA hydratase 1) gene is critical for mitochondrial fatty acid β-oxidation and branched-chain amino acid metabolism. In particular, enzymatic assays and molecular characterization from the late 20th to early 21st century confirmed that ECHS1 catalyzes the hydration of short-chain enoyl-CoA, a key step in mitochondrial β-oxidation, essential for metabolic stability.